an N(3)-methylcytidine in mRNA + 2-oxoglutarate + O2 = a cytidine in mRNA + formaldehyde + succinate + CO2
Rhea reaction RHEA:60920

Left side:
- an N(3)-methylcytidine in mRNA: GENERIC:15713; reactive part N(3)-methylcytidine 5'-phosphate residue (CHEBI:74894)
- 2-oxoglutarate [2-oxoglutarate(2−)]: CHEBI:16810; formula C5H4O5, charge -2; SMILES O=C([O-])CCC(=O)C(=O)[O-]
- O2 [dioxygen]: CHEBI:15379; formula O2, charge 0; SMILES O=O
Right side:
- a cytidine in mRNA: GENERIC:15145; reactive part CMP residue (CHEBI:82748)
- formaldehyde: CHEBI:16842; formula CH2O, charge 0; SMILES C=O
- succinate [succinate(2−)]: CHEBI:30031; formula C4H4O4, charge -2; SMILES O=C([O-])CCC(=O)[O-]
- CO2 [carbon dioxide]: CHEBI:16526; formula CO2, charge 0; SMILES O=C=O
Reaction SMILES (left to right): *O[C@H]1[C@@H](O)[C@H](N2C=CC(=N)N(C)C2=O)O[C@@H]1COP(*)(=O)[O-].O=C([O-])CCC(=O)C(=O)[O-].O=O>>*O[C@H]1[C@@H](O)[C@H](N2C=CC(N)=NC2=O)O[C@@H]1COP(*)(=O)[O-].[H]C([H])=O.O=C([O-])CCC(=O)[O-].O=C=O
Status: approved, chemically balanced.

Enzymes curated in Swiss-Prot (2 proteins, 2 organisms):
- Homo sapiens (Human): ALKBH1, Nucleic acid dioxygenase ALKBH1 (Q13686; physiological direction left-to-right; experimental; PMID:31188562)
- Mus musculus (Mouse): Alkbh1, Nucleic acid dioxygenase ALKBH1 (P0CB42; physiological direction left-to-right; by similarity)

Literature: PMID:31188562
